archaemetzincin
KEGG ortholog K06974
Symbol: amzA, AMZ2, AMZ1
EC: 3.4.-.-

Functional classification
KEGG Orthology (KO) > Brite Hierarchies > Protein families: metabolism > Peptidases and inhibitors
Peptidases and inhibitors > Metallo peptidases > Family M54

Genes in model organisms
Homo sapiens (human): AMZ1, AMZ2
Mus musculus (house mouse): Amz2, Amz1
Rattus norvegicus (rat): Amz1, Amz2
Danio rerio (zebrafish): amz2

Cross-references
COG: COG1913

References
Diaz-Perales A et al. Identification and characterization of human archaemetzincin-1 and -2, two novel members of a family of metalloproteases widely distributed in Archaea. J Biol Chem 280:30367-75 (2005) doi:10.1074/jbc.M504533200
